Reaction: Glycyrrhetinic acid monoglucuronide + alpha-D-glucuronic acid = glycyrrhizin + H2O
Not balanced or not checked.
Compounds:
- Glycyrrhetinic acid monoglucuronide (MNXM1137554; sabiorkM:32393)
- alpha-D-glucuronic acid (MNXM15881; chebi:42717), C6H10O7, charge 0, SMILES O=C(O)[C@H]1O[C@H](O)[C@H](O)[C@@H](O)[C@@H]1O
- glycyrrhizin (MNXM4605; chebi:29807), C42H59O16, charge -3, SMILES CC1(C)[C@@H](O[C@H]2O[C@H](C(=O)[O-])[C@@H](O)[C@H](O)[C@H]2O[C@@H]2O[C@H](C(=O)[O-])[C@@H](O)[C@H](O)[C@H]2O)CC[C@]2(C)[C@H]3C(=O)C=C4[C@@H]5C[C@@](C)(C(=O)[O-])CC[C@]5(C)CC[C@@]4(C)[C@]3(C)CC[C@@H]12
- H2O (WATER; mnx:WATER), H2O, charge 0, SMILES [H]O[H]

The same reaction in each source database:
- SABIO-RK: H2O + Glycyrrhizinate = D-Glucuronate + Glycyrrhetinic acid monoglucuronide

Names: beta-glucuronidase
EC numbers: 3.2.1.31 (beta-glucuronidase)
Source identifiers: SABIO-RK 15917
MetaNetX MNXR195279
